Meglumine
Mus musculus, Comparative Toxicogenomics Database, MeSH D008536

Effects on cell and tissue processes:
- Meglumine affects cellular calcium ion homeostasis, in Heart Atria, Myocytes, Cardiac, Cell Line, Transformed, Intracellular Space (PMID 23831210)
- [Meglumine affects cellular calcium ion homeostasis] which results in increased abundance of Calcium, in Heart Atria, Myocytes, Cardiac, Cell Line, Transformed, Intracellular Space (PMID 23831210)
- [9-phenanthrol co-treated with Meglumine] inhibits the reaction [Sodium Azide results in increased membrane depolarization], in Cerebral Cortex, Pyramidal Cells, Cells, Cultured (PMID 28876976)
